Relations of Homo sapiens GYG1 in HumanCyc, through Pathway Commons
These relations were computed from reaction records, so a cited paper may support only one of the underlying steps.

GYG1 catalyses a step that follows the step catalysed by GALE [PMID 8325847, 8602861, 9857012, 9973283, 10801319, 11117433 and 10 more]; SLC35D2 [PMID 1730575, 3093474, 8325847, 8602861, 9857012, 10393322 and 4 more]; UGP2 [PMID 5348606, 5427280, 8325847, 8602861, 8631325, 9119383 and 10 more].
GYG1 controls consumption of UDP-alpha-D-glucose(2-) [PMID 8325847, 15238248].
GYG1 controls production of UDP(3-) [PMID 8325847, 8602861, 9857012, 15238248].
GYG1 is affected by UDP(3-) [PMID 8325847, 15238248]; UTP(4-) [PMID 8325847, 15238248]; maltose [PMID 8325847, 15238248].